Regulon: FMN regulon
Species: Blautia hansenii DSM 20583
Database: RegPrecise 3
Biological process: Riboflavin biosynthesis
Effector: Flavin mononucleotide
Regulator family: RF00050
Regulog: FMN - Clostridia-3
Regulator type: RNA regulatory element
Size: 5 genes in 2 operons
Method: comparative genomics reconstruction; positions are relative to the first gene's start codon

Regulated operons:
Operon ribD-ribE-ribBA-ribH
  Element: ATAAAATCTTCAGGG... at -289 (score 119.8)
  ribD (BLAHAN_02906): Diaminohydroxyphosphoribosylaminopyrimidine deaminase (EC 3.5.4.26) / 5-amino-6-(5-phosphoribosylamino)uracil reductase (EC 1.1.1.193)
  ribE (BLAHAN_02905): Riboflavin synthase alpha chain (EC 2.5.1.9)
  ribBA (BLAHAN_02904): 3,4-dihydroxy-2-butanone 4-phosphate synthase / GTP cyclohydrolase II (EC 3.5.4.25)
  ribH (BLAHAN_02903): 6,7-dimethyl-8-ribityllumazine synthase (EC 2.5.1.9)
Operon ribU
  Element: AGAAATTCTTCGGGG... at -211 (score 117.8)
  ribU (BLAHAN_01242): Substrate-specific component RibU of riboflavin ECF transporter
